Data on one enzyme class from the literature (BRENDA) (part 6 of 8)

Holloway, G.A.; Charman, W.N.; Fairlamb, A.H.; Brun, R.; Kaiser, M.; Kostewicz, E.; Novello, P.M.; Parisot, J.P.; Richardson, J.; Street, I.P.; Watson, K.G.; Baell, J.B. Trypanothione reductase high-throughput screening campaign identifies novel classes of inhibitors with antiparasitic activity (2009), Antimicrob. Agents Chemother., 53, 2824-2833.
Organisms: Trypanosoma cruzi, Trypanosoma cruzi Silvio X10/1
Substrates and products: trypanothione disulfide + NADPH + H+ -> trypanothione + NADP+ [Trypanosoma cruzi, Trypanosoma cruzi Silvio X10/1]
Cofactors: FAD [Trypanosoma cruzi]; NADPH [Trypanosoma cruzi]
Inhibitors (-): (2Z)-2-[(2E)-2-(3H-indol-3-ylidene)ethylidene]-1-methyl-1,2-dihydroquinoline [Trypanosoma cruzi]; 1-(1-benzylpiperidin-4-yl)-3-phenylthiourea [Trypanosoma cruzi]; 1-(1-benzylpiperidin-4-yl)-3-pyridin-3-ylthiourea [Trypanosoma cruzi]; 1-(1-phenylpiperidin-4-yl)-3-propylthiourea [Trypanosoma cruzi]; 1-(2-phenoxyethyl)-3-[2-(piperidin-1-yl)ethyl]-1,3-dihydro-2H-benzimidazol-2-imine [Trypanosoma cruzi]; 1-(4,6,8-trimethylquinazolin-2-yl)guanidine [Trypanosoma cruzi]; 1-(4-methylquinazolin-2-yl)guanidine [Trypanosoma cruzi]; 1-(methylsulfanyl)-4-[3-(methylsulfanyl)-1,2,4-triazin-5-yl]-5,6,7,8-tetrahydroisoquinoline [Trypanosoma cruzi]; 1-phenyl-3-(1-phenylpiperidin-4-yl)thiourea [Trypanosoma cruzi]; 1-phenyl-3-[1-(pyridin-3-yl)piperidin-4-yl]urea [Trypanosoma cruzi]; 3-(methylsulfanyl)-5-phenyl-1,2,4-triazine [Trypanosoma cruzi]; 3-cyano-1-azabicyclo[2.2.2]oct-3-yl acetate [Trypanosoma cruzi]; 3-methoxy-3'-(methylsulfanyl)-5,5'-bi-1,2,4-triazine [Trypanosoma cruzi]; 4,6,8-trimethyl-N-(4,4,6-trimethyl-1,4-dihydropyrimidin-2-yl)quinazolin-2-amine [Trypanosoma cruzi]; 5,6-dimethyl-2-[(4,6,8-trimethylquinazolin-2-yl)amino]pyrimidin-4-ol [Trypanosoma cruzi]; 7-ethoxy-4-methyl-N-(4,4,6-trimethyl-4,5-dihydropyrimidin-2-yl)quinazolin-2-amine [Trypanosoma cruzi]; 7-ethyl-4-methyl-N-(4,4,6-trimethyl-4,5-dihydropyrimidin-2-yl)quinazolin-2-amine [Trypanosoma cruzi]; ajoene [Trypanosoma cruzi]; carmustine [Trypanosoma cruzi]; Mepacrine [Trypanosoma cruzi]; N-(4,6-dimethylpyrimidin-2-yl)-4,5,7-trimethylquinazolin-2-amine [Trypanosoma cruzi]; N-(4,6-dimethylpyrimidin-2-yl)-4,6-dimethylquinazolin-2-amine [Trypanosoma cruzi]; N-[(4-chlorophenyl)(phenyl)methoxy]-8-methyl-8-azabicyclo[3.2.1]octan-3-imine [Trypanosoma cruzi]; spermidine [Trypanosoma cruzi]; spermine [Trypanosoma cruzi]
IC50: 0.002 mM for 1-(1-benzylpiperidin-4-yl)-3-phenylthiourea (in 40 mM HEPES, 1 mM EDTA, 0.01% (v/v) bovine serum albumin, 0.05% (v/v) Tween 20, pH 7.5, 22°C) [Trypanosoma cruzi]; 0.009 mM for 1-(2-phenoxyethyl)-3-[2-(piperidin-1-yl)ethyl]-1,3-dihydro-2H-benzimidazol-2-imine (in 40 mM HEPES, 1 mM EDTA, 0.01% (v/v) bovine serum albumin, 0.05% (v/v) Tween 20, pH 7.5, 22°C) [Trypanosoma cruzi]; 0.017 mM for 4,6,8-trimethyl-N-(4,4,6-trimethyl-1,4-dihydropyrimidin-2-yl)quinazolin-2-amine (in 40 mM HEPES, 1 mM EDTA, 0.01% (v/v) bovine serum albumin, 0.05% (v/v) Tween 20, pH 7.5, 22°C) [Trypanosoma cruzi]; 0.023 mM for (2Z)-2-[(2E)-2-(3H-indol-3-ylidene)ethylidene]-1-methyl-1,2-dihydroquinoline (in 40 mM HEPES, 1 mM EDTA, 0.01% (v/v) bovine serum albumin, 0.05% (v/v) Tween 20, pH 7.5, 22°C) [Trypanosoma cruzi]; 0.027 mM for 3-methoxy-3'-(methylsulfanyl)-5,5'-bi-1,2,4-triazine (in 40 mM HEPES, 1 mM EDTA, 0.01% (v/v) bovine serum albumin, 0.05% (v/v) Tween 20, pH 7.5, 22°C) [Trypanosoma cruzi]; 0.028 mM for 7-ethoxy-4-methyl-N-(4,4,6-trimethyl-4,5-dihydropyrimidin-2-yl)quinazolin-2-amine (in 40 mM HEPES, 1 mM EDTA, 0.01% (v/v) bovine serum albumin, 0.05% (v/v) Tween 20, pH 7.5, 22°C) [Trypanosoma cruzi]; 0.032 mM for 7-ethyl-4-methyl-N-(4,4,6-trimethyl-4,5-dihydropyrimidin-2-yl)quinazolin-2-amine (in 40 mM HEPES, 1 mM EDTA, 0.01% (v/v) bovine serum albumin, 0.05% (v/v) Tween 20, pH 7.5, 22°C) [Trypanosoma cruzi]; 0.033 mM for N-[(4-chlorophenyl)(phenyl)methoxy]-8-methyl-8-azabicyclo[3.2.1]octan-3-imine (in 40 mM HEPES, 1 mM EDTA, 0.01% (v/v) bovine serum albumin, 0.05% (v/v) Tween 20, pH 7.5, 22°C) [Trypanosoma cruzi]; 0.033 mM for 1-phenyl-3-(1-phenylpiperidin-4-yl)thiourea (in 40 mM HEPES, 1 mM EDTA, 0.01% (v/v) bovine serum albumin, 0.05% (v/v) Tween 20, pH 7.5, 22°C) [Trypanosoma cruzi]; 0.052 mM for 3-cyano-1-azabicyclo[2.2.2]oct-3-yl acetate (in 40 mM HEPES, 1 mM EDTA, 0.01% (v/v) bovine serum albumin, 0.05% (v/v) Tween 20, pH 7.5, 22°C) [Trypanosoma cruzi]; 0.1 mM for 1-(1-phenylpiperidin-4-yl)-3-propylthiourea (IC50 above 0.1 mM, in 40 mM HEPES, 1 mM EDTA, 0.01% (v/v) bovine serum albumin, 0.05% (v/v) Tween 20, pH 7.5, 22°C) [Trypanosoma cruzi]; 0.1 mM for 1-(1-benzylpiperidin-4-yl)-3-pyridin-3-ylthiourea (IC50 above 0.1 mM, in 40 mM HEPES, 1 mM EDTA, 0.01% (v/v) bovine serum albumin, 0.05% (v/v) Tween 20, pH 7.5, 22°C) [Trypanosoma cruzi]; 0.1 mM for 1-phenyl-3-[1-(pyridin-3-yl)piperidin-4-yl]urea (IC50 above 0.1 mM, in 40 mM HEPES, 1 mM EDTA, 0.01% (v/v) bovine serum albumin, 0.05% (v/v) Tween 20, pH 7.5, 22°C) [Trypanosoma cruzi]; 0.1 mM for 1-(methylsulfanyl)-4-[3-(methylsulfanyl)-1,2,4-triazin-5-yl]-5,6,7,8-tetrahydroisoquinoline (IC50 above 0.1 mM, in 40 mM HEPES, 1 mM EDTA, 0.01% (v/v) bovine serum albumin, 0.05% (v/v) Tween 20, pH 7.5, 22°C) [Trypanosoma cruzi]; 0.1 mM for 3-(methylsulfanyl)-5-phenyl-1,2,4-triazine (IC50 above 0.1 mM, in 40 mM HEPES, 1 mM EDTA, 0.01% (v/v) bovine serum albumin, 0.05% (v/v) Tween 20, pH 7.5, 22°C) [Trypanosoma cruzi]; 0.1 mM for 5,6-dimethyl-2-[(4,6,8-trimethylquinazolin-2-yl)amino]pyrimidin-4-ol (IC50 above 0.1 mM, in 40 mM HEPES, 1 mM EDTA, 0.01% (v/v) bovine serum albumin, 0.05% (v/v) Tween 20, pH 7.5, 22°C) [Trypanosoma cruzi]; 0.1 mM for N-(4,6-dimethylpyrimidin-2-yl)-4,5,7-trimethylquinazolin-2-amine (IC50 above 0.1 mM, in 40 mM HEPES, 1 mM EDTA, 0.01% (v/v) bovine serum albumin, 0.05% (v/v) Tween 20, pH 7.5, 22°C) [Trypanosoma cruzi]; 0.1 mM for N-(4,6-dimethylpyrimidin-2-yl)-4,6-dimethylquinazolin-2-amine (IC50 above 0.1 mM, in 40 mM HEPES, 1 mM EDTA, 0.01% (v/v) bovine serum albumin, 0.05% (v/v) Tween 20, pH 7.5, 22°C) [Trypanosoma cruzi]; 0.1 mM for 1-(4,6,8-trimethylquinazolin-2-yl)guanidine (IC50 above 0.1 mM, in 40 mM HEPES, 1 mM EDTA, 0.01% (v/v) bovine serum albumin, 0.05% (v/v) Tween 20, pH 7.5, 22°C) [Trypanosoma cruzi]; 0.1 mM for 1-(4-methylquinazolin-2-yl)guanidine (IC50 above 0.1 mM, in 40 mM HEPES, 1 mM EDTA, 0.01% (v/v) bovine serum albumin, 0.05% (v/v) Tween 20, pH 7.5, 22°C) [Trypanosoma cruzi]
KM: 0.0015 mM for trypanothione disulfide (apparent value, in the presence of 0.05 mM DTNB and 0.15 mM NADPH, in 40 mM HEPES, 1 mM EDTA, 0.01% (v/v) BSA, and 0.05% (v/v) Tween 20, pH 7.5, at 22°C) [Trypanosoma cruzi]

Spinks, D.; Shanks, E.J.; Cleghorn, L.A.; McElroy, S.; Jones, D.; James, D.; Fairlamb, A.H.; Frearson, J.A.; Wyatt, P.G.; Gilbert, I.H. Investigation of trypanothione reductase as a drug target in Trypanosoma brucei (2009), ChemMedChem, 4, 2060-2069.
Organisms: Trypanosoma brucei
Substrates and products: trypanothione disulfide + NADPH + H+ -> trypanothione + NADP+
Cofactors: FAD; NADPH
Inhibitors (-): 1,6-dimethyl-3-(4-methylphenyl)pyrimido[5,4-e][1,2,4]triazine-5,7(1H,6H)-dione (linear uncompetitive mode of inhibition); 1-ethyl-6-methyl-3-(pyridin-3-yl)pyrimido[5,4-e][1,2,4]triazine-5,7(1H,6H)-dione; 1-ethyl-6-methyl-3-(thiophen-2-yl)pyrimido[5,4-e][1,2,4]triazine-5,7(1H,6H)-dione (linear uncompetitive mode of inhibition); 1-ethyl-6-methyl-3-phenylpyrimido[5,4-e][1,2,4]triazine-5,7(1H,6H)-dione; 1-ethyl-6-methyl-3-[(Z)-2-phenylethenyl]pyrimido[5,4-e][1,2,4]triazine-5,7(1H,6H)-dione; 1-ethyl-6-methyl-3-[4-(trifluoromethyl)phenyl]pyrimido[5,4-e][1,2,4]triazine-5,7(1H,6H)-dione; 2-(5-methylfuran-2-yl)-N-(2-morpholinoethyl)quinoline-4-carboxamide; 2-(5-methylfuran-2-yl)-N-(pyridin-2-ylmethyl)quinoline-4-carboxamide; 3-(5-bromo-2-fluorophenyl)-1-butyl-6-methylpyrimido[5,4-e][1,2,4]triazine-5,7(1H,6H)-dione; 3-(5-bromo-2-fluorophenyl)-1-cyclopentyl-6-methylpyrimido[5,4-e][1,2,4]triazine-5,7(1H,6H)-dione; 3-(5-bromo-2-fluorophenyl)-1-ethyl-6-methylpyrimido[5,4-e][1,2,4]triazine-5,7(1H,6H)-dione; 3-(5-bromo-2-fluorophenyl)-1-[2-(dimethylamino)ethyl]-6-methylpyrimido[5,4-e][1,2,4]triazine-5,7(1H,6H)-dione; 3-(5-bromo-2-fluorophenyl)-6-methyl-1-(propan-2-yl)pyrimido[5,4-e][1,2,4]triazine-5,7(1H,6H)-dione; 3-(5-bromo-2-fluorophenyl)-6-methylpyrimido[5,4-e,1,2,4]triazine-5,7(1H,6H)dione; 3-(5-bromo-2-fluorophenyl)-6-methylpyrimido[5,4-e][1,2,4]triazine-5,7(1H,6H)-dione; 3-(5-bromothiophen-2-yl)-1-ethyl-6-methylpyrimido[5,4-e][1,2,4]triazine-5,7(1H,6H)-dione; 6-bromo-2-(5-methylfuran-2-yl)-N-(2-morpholinoethyl)quinoline-4-carboxamide (linear mixed-type inhibition); 6-bromo-2-(5-methylfuran-2-yl)-N-(4-sulfamoylbenzyl)quinoline-4-carboxamide; 6-bromo-2-(5-methylfuran-2-yl)-N-(morpholin-4-yl)quinoline-4-carboxamide; 6-bromo-2-(5-methylfuran-2-yl)-N-(pyridin-2-ylmethyl)quinoline-4-carboxamide (linear mixed-type inhibition); 6-bromo-2-(5-methylfuran-2-yl)-N-(pyridin-3-yl)quinoline-4-carboxamide; 6-bromo-2-(5-methylfuran-2-yl)-N-phenethylquinoline-4-carboxamide; 6-bromo-N,N,N-trimethyl-2-(2-(5-methylfuran-2-yl)quinoline-4-carboxamido)ethanaminium iodide; 6-bromo-N-(2-(dimethylamino)ethyl)-2-(5-methylfuran-2-yl)quinoline-4-carboxamide (linear mixed-type inhibition); 6-bromo-N-(2-(dimethylamino)ethyl)-2-(5-methylthiophen-2-yl)-quinoline-4-carboxamide; 6-bromo-N-(2-(dimethylamino)ethyl)-2-(furan-2-yl)quinoline-4-carboxamide; 6-bromo-N-(2-(methylamino)ethyl)-2-(5-methylfuran-2-yl)quinoline-4-carboxamide; 6-bromo-N-(furan-2-ylmethyl)-2-(5-methylfuran-2-yl)quinoline-4-carboxamide; 6-bromo-N-[2-(dimethylamino)ethyl]-2-(pyridin-4-yl)quinoline-4-carboxamide; 6-bromo-N-[2-(dimethylamino)ethyl]-2-phenylquinoline-4-carboxamide; 6-bromo-N-[3-(1H-imidazol-1-ylamino)propyl]-2-(5-methylfuran-2-yl)quinoline-4-carboxamide; 6-chloro-2-(5-methylfuran-2-yl)-N-[3-(morpholin-4-yl)propyl]quinoline-4-carboxamide; 6-chloro-N-(2-(dimethylamino)ethyl)-2-(5-methylfuran-2-yl)quinoline-4-carboxamide; 6-chloro-N-[2-(dimethylamino)ethyl]-3-methyl-2-(4-methylphenyl)quinoline-4-carboxamide; 7-bromo-N-(2-(dimethylamino)ethyl)-2-(5-methylfuran-2-yl)quinoline-4-carboxamide; 8-bromo-N-(2-(dimethylamino)ethyl)-2-(5-methylfuran-2-yl)quinoline-4-carboxamide; N-(2-(dimethylamino)ethyl)-2-(5-methylfuran-2-yl)quinoline-4-carboxamide; N-(2-(dimethylamino)ethyl)-6-fluoro-2-(5-methylfuran-2-yl)quinoline-4-carboxamide; N-benzyl-6-bromo-2-(5-methylfuran-2-yl)quinoline-4-carboxamide
IC50: 0.0011 mM for 6-bromo-N-(2-(methylamino)ethyl)-2-(5-methylfuran-2-yl)quinoline-4-carboxamide (40 mM HEPES, 1 mM EDTA, pH 7.4, at 22°C); 0.0012 mM for 6-bromo-N,N,N-trimethyl-2-(2-(5-methylfuran-2-yl)quinoline-4-carboxamido)ethanaminium iodide (40 mM HEPES, 1 mM EDTA, pH 7.4, at 22°C); 0.0017 mM for 6-bromo-N-(2-(dimethylamino)ethyl)-2-(5-methylfuran-2-yl)quinoline-4-carboxamide (40 mM HEPES, 1 mM EDTA, pH 7.4, at 22°C); 0.0026 mM for 1-ethyl-6-methyl-3-[(Z)-2-phenylethenyl]pyrimido[5,4-e][1,2,4]triazine-5,7(1H,6H)-dione (in 40 mM HEPES, 1 mM EDTA, pH 7.4, at 22°C); 0.0042 mM for 6-bromo-2-(5-methylfuran-2-yl)-N-(2-morpholinoethyl)quinoline-4-carboxamide (40 mM HEPES, 1 mM EDTA, pH 7.4, at 22°C); 0.0047 mM for 6-bromo-2-(5-methylfuran-2-yl)-N-(pyridin-2-ylmethyl)quinoline-4-carboxamide (40 mM HEPES, 1 mM EDTA, pH 7.4, at 22°C); 0.0051 mM for 8-bromo-N-(2-(dimethylamino)ethyl)-2-(5-methylfuran-2-yl)quinoline-4-carboxamide (40 mM HEPES, 1 mM EDTA, pH 7.4, at 22°C); 0.0051 mM for 6-bromo-N-[3-(1H-imidazol-1-ylamino)propyl]-2-(5-methylfuran-2-yl)quinoline-4-carboxamide (in 40 mM HEPES, 1 mM EDTA, pH 7.4, at 22°C); 0.0072 mM for 6-bromo-2-(5-methylfuran-2-yl)-N-(pyridin-3-yl)quinoline-4-carboxamide (in 40 mM HEPES, 1 mM EDTA, pH 7.4, at 22°C); 0.0084 mM for 6-bromo-2-(5-methylfuran-2-yl)-N-(4-sulfamoylbenzyl)quinoline-4-carboxamide (in 40 mM HEPES, 1 mM EDTA, pH 7.4, at 22°C); 0.0086 mM for 1,6-dimethyl-3-(4-methylphenyl)pyrimido[5,4-e][1,2,4]triazine-5,7(1H,6H)-dione (in 40 mM HEPES, 1 mM EDTA, pH 7.4, at 22°C); 0.0102 mM for 3-(5-bromo-2-fluorophenyl)-1-ethyl-6-methylpyrimido[5,4-e][1,2,4]triazine-5,7(1H,6H)-dione (in 40 mM HEPES, 1 mM EDTA, pH 7.4, at 22°C); 0.0113 mM for 1-ethyl-6-methyl-3-phenylpyrimido[5,4-e][1,2,4]triazine-5,7(1H,6H)-dione (in 40 mM HEPES, 1 mM EDTA, pH 7.4, at 22°C); 0.0116 mM for 6-chloro-2-(5-methylfuran-2-yl)-N-[3-(morpholin-4-yl)propyl]quinoline-4-carboxamide (in 40 mM HEPES, 1 mM EDTA, pH 7.4, at 22°C); 0.0128 mM for 1-ethyl-6-methyl-3-(thiophen-2-yl)pyrimido[5,4-e][1,2,4]triazine-5,7(1H,6H)-dione (in 40 mM HEPES, 1 mM EDTA, pH 7.4, at 22°C); 0.013 mM for 3-(5-bromothiophen-2-yl)-1-ethyl-6-methylpyrimido[5,4-e][1,2,4]triazine-5,7(1H,6H)-dione (in 40 mM HEPES, 1 mM EDTA, pH 7.4, at 22°C); 0.0144 mM for N-(2-(dimethylamino)ethyl)-2-(5-methylfuran-2-yl)quinoline-4-carboxamide (40 mM HEPES, 1 mM EDTA, pH 7.4, at 22°C); 0.0152 mM for 1-ethyl-6-methyl-3-[4-(trifluoromethyl)phenyl]pyrimido[5,4-e][1,2,4]triazine-5,7(1H,6H)-dione (in 40 mM HEPES, 1 mM EDTA, pH 7.4, at 22°C); 0.0265 mM for 6-chloro-N-[2-(dimethylamino)ethyl]-3-methyl-2-(4-methylphenyl)quinoline-4-carboxamide (in 40 mM HEPES, 1 mM EDTA, pH 7.4, at 22°C); 0.0324 mM for 6-bromo-N-(2-(dimethylamino)ethyl)-2-(furan-2-yl)quinoline-4-carboxamide (40 mM HEPES, 1 mM EDTA, pH 7.4, at 22°C); 0.05 mM for 3-(5-bromo-2-fluorophenyl)-6-methyl-1-(propan-2-yl)pyrimido[5,4-e][1,2,4]triazine-5,7(1H,6H)-dione (IC50 above 0.05 mM, 40 mM HEPES, 1 mM EDTA, pH 7.4, at 22°C); 0.092 mM for 3-(5-bromo-2-fluorophenyl)-6-methylpyrimido[5,4-e][1,2,4]triazine-5,7(1H,6H)-dione (40 mM HEPES, 1 mM EDTA, pH 7.4, at 22°C); 0.0963 mM for 6-bromo-N-[2-(dimethylamino)ethyl]-2-(pyridin-4-yl)quinoline-4-carboxamide (in 40 mM HEPES, 1 mM EDTA, pH 7.4, at 22°C); 0.1 mM for 2-(5-methylfuran-2-yl)-N-(2-morpholinoethyl)quinoline-4-carboxamide (40 mM HEPES, 1 mM EDTA, pH 7.4, at 22°C); 0.1 mM for N-benzyl-6-bromo-2-(5-methylfuran-2-yl)quinoline-4-carboxamide (IC50 above 0.1 mM, 40 mM HEPES, 1 mM EDTA, pH 7.4, at 22°C); 0.1 mM for 6-bromo-N-(2-(dimethylamino)ethyl)-2-(5-methylthiophen-2-yl)-quinoline-4-carboxamide (IC50 above 0.1 mM, 40 mM HEPES, 1 mM EDTA, pH 7.4, at 22°C); 0.1 mM for 6-bromo-2-(5-methylfuran-2-yl)-N-phenethylquinoline-4-carboxamide (IC50 above 0.1 mM, 40 mM HEPES, 1 mM EDTA, pH 7.4, at 22°C); 0.1 mM for N-(2-(dimethylamino)ethyl)-6-fluoro-2-(5-methylfuran-2-yl)quinoline-4-carboxamide (IC50 above 0.1 mM, 40 mM HEPES, 1 mM EDTA, pH 7.4, at 22°C); 0.1 mM for 3-(5-bromo-2-fluorophenyl)-6-methylpyrimido[5,4-e,1,2,4]triazine-5,7(1H,6H)dione (IC50 above 0.1 mM, 40 mM HEPES, 1 mM EDTA, pH 7.4, at 22°C)
IC50: 0.1 mM for 3-(5-bromo-2-fluorophenyl)-1-[2-(dimethylamino)ethyl]-6-methylpyrimido[5,4-e][1,2,4]triazine-5,7(1H,6H)-dione (IC50 above 0.1 mM, 40 mM HEPES, 1 mM EDTA, pH 7.4, at 22°C); 0.1 mM for 3-(5-bromo-2-fluorophenyl)-1-butyl-6-methylpyrimido[5,4-e][1,2,4]triazine-5,7(1H,6H)-dione (IC50 above 0.1 mM, 40 mM HEPES, 1 mM EDTA, pH 7.4, at 22°C); 0.1 mM for 3-(5-bromo-2-fluorophenyl)-1-cyclopentyl-6-methylpyrimido[5,4-e][1,2,4]triazine-5,7(1H,6H)-dione (IC50 above 0.1 mM, 40 mM HEPES, 1 mM EDTA, pH 7.4, at 22°C); 0.1 mM for 6-bromo-N-[3-(1H-imidazol-1-ylamino)propyl]-2-(5-methylfuran-2-yl)quinoline-4-carboxamide (IC50 above 0.1 mM, in 40 mM HEPES, 1 mM EDTA, pH 7.4, at 22°C); 0.1 mM for 6-bromo-N-[2-(dimethylamino)ethyl]-2-phenylquinoline-4-carboxamide (IC50 above 0.1 mM, in 40 mM HEPES, 1 mM EDTA, pH 7.4, at 22°C); 0.1 mM for 6-bromo-2-(5-methylfuran-2-yl)-N-(morpholin-4-yl)quinoline-4-carboxamide (IC50 above 0.1 mM, in 40 mM HEPES, 1 mM EDTA, pH 7.4, at 22°C); 0.1 mM for 6-bromo-N-(furan-2-ylmethyl)-2-(5-methylfuran-2-yl)quinoline-4-carboxamide (IC50 above 0.1 mM, in 40 mM HEPES, 1 mM EDTA, pH 7.4, at 22°C); 0.1 mM for 1-ethyl-6-methyl-3-(pyridin-3-yl)pyrimido[5,4-e][1,2,4]triazine-5,7(1H,6H)-dione (IC50 above 0.1 mM, in 40 mM HEPES, 1 mM EDTA, pH 7.4, at 22°C)

Walton, J.G.; Jones, D.C.; Kiuru, P.; Durie, A.J.; Westwood, N.J.; Fairlamb, A.H. Synthesis and evaluation of indatraline-based inhibitors for trypanothione reductase (2011), ChemMedChem, 6, 321-328.
Organisms: Trypanosoma brucei
Substrates and products: trypanothione disulfide + NADPH + H+ -> trypanothione + NADP+
Cofactors: NADPH
Inhibitors (-): (1S,3S)-3-(3,4-dichlorophenyl)-N-methyl-2,3-dihydro-1H-inden-1-amine; 1-[1-(1-benzothiophen-2-yl)cyclohexyl]piperidine; indatraline; trans-4-[3-(3,4-dichlorophenyl)indan-1-yl]morpholine; trans-benzyl-[3-(3,4-dichlorophenyl)-6-methoxyindan-1-yl]amine; trans-N-[3-(3,4-dichlorophenyl)indan-1-yl]-4-methylbenzenesulfonamide; trans-N-[3-(3,4-dichlorophenyl)indan-1-yl]acetamide; trans-[3-(3,4-dibromophenyl)-6-methoxyindan-1-yl]-(3-methylbutyl)amine; trans-[3-(3,4-dichlorophenyl)-6-methoxyindan-1-yl]-(3-methylbutyl)amine; trans-[3-(3,4-dichlorophenyl)indan-1-yl]-(3,4-dichlorobenzyl)amine; trans-[3-(3,4-dichlorophenyl)indan-1-yl]-(3-methylbutyl)amine; trans-[3-(3,4-dichlorophenyl)indan-1-yl]-(4-aminobenzyl)amine; trans-[3-(3,4-dichlorophenyl)indan-1-yl]-(4-chlorobenzyl)amine; trans-[3-(3,4-dichlorophenyl)indan-1-yl]-(4-dimethylaminobenzyl)amine; trans-[3-(3,4-dichlorophenyl)indan-1-yl]-(4-methoxybenzyl)amine; trans-[3-(3,4-dichlorophenyl)indan-1-yl]-(4-methylbenzyl)amine; trans-[3-(3,4-dichlorophenyl)indan-1-yl]octylamine; trans-[3-(4-chlorophenyl)-6-methoxyindan-1-yl]-(3-methylbutyl)-amine; trans-[3-(4-methoxyphenyl)-6-methoxyindan-1-yl]-(3-methylbutyl)amine; trans-[3-(4-methylphenyl)-6-methoxyindan-1-yl]-(3-methylbutyl)-amine
IC50: 0.00223 mM for trans-[3-(3,4-dichlorophenyl)-6-methoxyindan-1-yl]-(3-methylbutyl)amine (in 40 mM HEPES (pH 7.5), temperature not specified in the publication); 0.00307 mM for trans-benzyl-[3-(3,4-dichlorophenyl)-6-methoxyindan-1-yl]amine (in 40 mM HEPES (pH 7.5), temperature not specified in the publication); 0.00315 mM for trans-[3-(3,4-dibromophenyl)-6-methoxyindan-1-yl]-(3-methylbutyl)amine (in 40 mM HEPES (pH 7.5), temperature not specified in the publication); 0.00405 mM for trans-[3-(3,4-dichlorophenyl)indan-1-yl]-(3-methylbutyl)amine (in 40 mM HEPES (pH 7.5), temperature not specified in the publication); 0.00414 mM for trans-[3-(3,4-dichlorophenyl)indan-1-yl]-(4-methoxybenzyl)amine (in 40 mM HEPES (pH 7.5), temperature not specified in the publication); 0.00494 mM for trans-[3-(3,4-dichlorophenyl)indan-1-yl]-(4-aminobenzyl)amine (in 40 mM HEPES (pH 7.5), temperature not specified in the publication); 0.00738 mM for trans-[3-(3,4-dichlorophenyl)indan-1-yl]-(4-dimethylaminobenzyl)amine (in 40 mM HEPES (pH 7.5), temperature not specified in the publication); 0.00793 mM for trans-[3-(3,4-dichlorophenyl)indan-1-yl]octylamine (in 40 mM HEPES (pH 7.5), temperature not specified in the publication); 0.00884 mM for indatraline (in 40 mM HEPES (pH 7.5), temperature not specified in the publication); 0.013 mM for trans-[3-(3,4-dichlorophenyl)indan-1-yl]-(4-methylbenzyl)amine (in 40 mM HEPES (pH 7.5), temperature not specified in the publication); 0.0158 mM for trans-[3-(4-chlorophenyl)-6-methoxyindan-1-yl]-(3-methylbutyl)-amine (in 40 mM HEPES (pH 7.5), temperature not specified in the publication); 0.0176 mM for trans-[3-(3,4-dichlorophenyl)indan-1-yl]-(4-chlorobenzyl)amine (in 40 mM HEPES (pH 7.5), temperature not specified in the publication); 0.0329 mM for trans-[3-(4-methylphenyl)-6-methoxyindan-1-yl]-(3-methylbutyl)-amine (in 40 mM HEPES (pH 7.5), temperature not specified in the publication); 0.0459 mM for trans-[3-(3,4-dichlorophenyl)indan-1-yl]-(3,4-dichlorobenzyl)amine (in 40 mM HEPES (pH 7.5), temperature not specified in the publication); 0.125 mM for trans-[3-(4-methoxyphenyl)-6-methoxyindan-1-yl]-(3-methylbutyl)amine (in 40 mM HEPES (pH 7.5), temperature not specified in the publication); 0.173 mM for trans-4-[3-(3,4-dichlorophenyl)indan-1-yl]morpholine (in 40 mM HEPES (pH 7.5), temperature not specified in the publication); 0.2 mM for trans-N-[3-(3,4-dichlorophenyl)indan-1-yl]acetamide (IC50 above 0.2 mM, in 40 mM HEPES (pH 7.5), temperature not specified in the publication); 0.2 mM for trans-N-[3-(3,4-dichlorophenyl)indan-1-yl]-4-methylbenzenesulfonamide (IC50 above 0.2 mM, in 40 mM HEPES (pH 7.5), temperature not specified in the publication)

Eberle, C.; Lauber, B.S.; Fankhauser, D.; Kaiser, M.; Brun, R.; Krauth-Siegel, R.L.; Diederich, F. Improved inhibitors of trypanothione reductase by combination of motifs: synthesis, inhibitory potency, binding mode, and antiprotozoal activities (2011), ChemMedChem, 6, 292-301.
Organisms: Leishmania donovani, Plasmodium falciparum, Trypanosoma brucei rhodesiense, Trypanosoma cruzi
Substrates and products: trypanothione disulfide + NADPH + H+ -> trypanothione + NADP+ [Leishmania donovani, Plasmodium falciparum, Trypanosoma brucei rhodesiense, Trypanosoma cruzi]
Cofactors: FAD [Leishmania donovani, Plasmodium falciparum, Trypanosoma brucei rhodesiense, Trypanosoma cruzi]; NADPH [Leishmania donovani, Plasmodium falciparum, Trypanosoma brucei rhodesiense, Trypanosoma cruzi]
Inhibitors (-): 1-((2-(2,6-bis(phenylthio)phenyl)-1H-imidazol-5-yl)methyl)-4-methylpiperazine [Leishmania donovani, Plasmodium falciparum, Trypanosoma brucei rhodesiense]; 1-((2-(2,6-bis(phenylthio)phenyl)-1H-imidazol-5-yl)methyl)-4-methylpiperazine (36% inhibition at 0.1 mM) [Trypanosoma cruzi]; 1-(1-(benzo[b]thiophen-2-yl)cyclohexyl)-4-((1-(2,6-bis(phenylthio)phenyl)-1H-1,2,3-triazol-4-yl)methyl)piperazine [Leishmania donovani, Plasmodium falciparum, Trypanosoma brucei rhodesiense, Trypanosoma cruzi]; 1-(1-(benzo[b]thiophen-2-yl)cyclohexyl)-4-((2-(2,6-bis(phenylthio)phenyl)-1H-imidazol-4-yl)methyl)piperazine [Leishmania donovani, Plasmodium falciparum, Trypanosoma brucei rhodesiense, Trypanosoma cruzi]; 1-(1-(benzo[b]thiophen-2-yl)cyclohexyl)piperidine [Leishmania donovani, Plasmodium falciparum, Trypanosoma brucei rhodesiense, Trypanosoma cruzi]; 1-(2-(2,6-bis(phenylthio)phenyl)-1H-imidazol-5-yl)-N-((2-(2,6-bis(phenylthio)phenyl)-1H-imidazol-5-yl)methyl)-N,N-dimethylmethanaminium formate [Leishmania donovani, Plasmodium falciparum, Trypanosoma brucei rhodesiense]; 1-(2-(2,6-bis(phenylthio)phenyl)-1H-imidazol-5-yl)-N-((2-(2,6-bis(phenylthio)phenyl)-1H-imidazol-5-yl)methyl)-N,N-dimethylmethanaminium formate (86% inhibition at 0.04 mM) [Trypanosoma cruzi]; 1-(2-(2,6-bis(phenylthio)phenyl)-1H-imidazol-5-yl)-N-(3,4-dichlorobenzyl)-N,N-dimethylmethanaminium formate [Leishmania donovani, Plasmodium falciparum, Trypanosoma brucei rhodesiense]; 1-(2-(2,6-bis(phenylthio)phenyl)-1H-imidazol-5-yl)-N-(3,4-dichlorobenzyl)-N,N-dimethylmethanaminium formate (52% inhibition at 0.04 mM) [Trypanosoma cruzi]; 1-([2-[5-bromo-2-(phenylsulfanyl)phenyl]-1H-imidazol-5-yl]methyl)-4-methylpiperazine [Leishmania donovani, Plasmodium falciparum, Trypanosoma brucei rhodesiense]; 1-([2-[5-bromo-2-(phenylsulfanyl)phenyl]-1H-imidazol-5-yl]methyl)-4-methylpiperazine (16% inhibition at 0.1 mM) [Trypanosoma cruzi]; 1-[1-(1-benzothiophen-2-yl)cyclohexyl]-4-([1-[5-bromo-2-(phenylsulfanyl)phenyl]-1H-1,2,3-triazol-4-yl]methyl)piperazine [Leishmania donovani, Plasmodium falciparum, Trypanosoma brucei rhodesiense]; 1-[1-(1-benzothiophen-2-yl)cyclohexyl]-4-([1-[5-bromo-2-(phenylsulfanyl)phenyl]-1H-1,2,3-triazol-4-yl]methyl)piperazine (28% inhibition at 0.1 mM) [Trypanosoma cruzi]; 1-[1-(1-benzothiophen-2-yl)cyclohexyl]-4-([2-[5-bromo-2-(phenylsulfanyl)phenyl]-1H-imidazol-4-yl]methyl)piperazine [Leishmania donovani, Plasmodium falciparum, Trypanosoma brucei rhodesiense]; 1-[1-(1-benzothiophen-2-yl)cyclohexyl]-4-([2-[5-bromo-2-(phenylsulfanyl)phenyl]-1H-imidazol-4-yl]methyl)piperazine (28% inhibition at 0.1 mM) [Trypanosoma cruzi]; 1-[2-[2,6-bis(phenylsulfanyl)phenyl]-1H-imidazol-5-yl]-N,N-dimethylmethanamine [Leishmania donovani, Plasmodium falciparum, Trypanosoma brucei rhodesiense]; 1-[2-[2,6-bis(phenylsulfanyl)phenyl]-1H-imidazol-5-yl]-N,N-dimethylmethanamine (25% inhibition at 0.1 mM) [Trypanosoma cruzi]; 2-(1-cyclopentylcyclohexyl)-1-benzothiophene [Leishmania donovani, Plasmodium falciparum, Trypanosoma brucei rhodesiense]; 2-(1-cyclopentylcyclohexyl)-1-benzothiophene (61% inhibition at 0.04 mM) [Trypanosoma cruzi]; 2-[5-[(4-methylpiperazin-1-yl)methyl]-1H-imidazol-2-yl]-N-phenyl-3-(phenylsulfanyl)aniline [Leishmania donovani, Plasmodium falciparum, Trypanosoma brucei rhodesiense]; 2-[5-[(4-methylpiperazin-1-yl)methyl]-1H-imidazol-2-yl]-N-phenyl-3-(phenylsulfanyl)aniline (58% inhibition at 0.1 mM) [Trypanosoma cruzi]; 2-[5-[(dimethylamino)methyl]-1H-imidazol-2-yl]-N-phenyl-3-(phenylsulfanyl)aniline [Leishmania donovani, Plasmodium falciparum, Trypanosoma brucei rhodesiense]; 2-[5-[(dimethylamino)methyl]-1H-imidazol-2-yl]-N-phenyl-3-(phenylsulfanyl)aniline (42% inhibition at 0.1 mM) [Trypanosoma cruzi]; N-([2-[2,6-bis(phenylsulfanyl)phenyl]-1H-imidazol-5-yl]methyl)-N-ethylethanamine [Leishmania donovani, Plasmodium falciparum, Trypanosoma brucei rhodesiense]; N-([2-[2,6-bis(phenylsulfanyl)phenyl]-1H-imidazol-5-yl]methyl)-N-ethylethanamine (46% inhibition at 0.1 mM) [Trypanosoma cruzi]
Ki: 0.0011 mM for 1-(1-(benzo[b]thiophen-2-yl)cyclohexyl)-4-((1-(2,6-bis(phenylthio)phenyl)-1H-1,2,3-triazol-4-yl)methyl)piperazine (at 25°C, pH not specified in the publication) [Trypanosoma cruzi]; 0.002 mM for 1-(2-(2,6-bis(phenylthio)phenyl)-1H-imidazol-5-yl)-N-((2-(2,6-bis(phenylthio)phenyl)-1H-imidazol-5-yl)methyl)-N,N-dimethylmethanaminium formate (at 25°C, pH not specified in the publication) [Trypanosoma cruzi]; 0.005 mM for 1-(2-(2,6-bis(phenylthio)phenyl)-1H-imidazol-5-yl)-N-(3,4-dichlorobenzyl)-N,N-dimethylmethanaminium formate (at 25°C, pH not specified in the publication) [Trypanosoma cruzi]
IC50: 0.00009 mM for 1-[2-[2,6-bis(phenylsulfanyl)phenyl]-1H-imidazol-5-yl]-N,N-dimethylmethanamine (at 25°C, pH not specified in the publication) [Plasmodium falciparum]; 0.00012 mM for 1-(2-(2,6-bis(phenylthio)phenyl)-1H-imidazol-5-yl)-N-((2-(2,6-bis(phenylthio)phenyl)-1H-imidazol-5-yl)methyl)-N,N-dimethylmethanaminium formate (at 25°C, pH not specified in the publication) [Plasmodium falciparum]; 0.00013 mM for 1-(2-(2,6-bis(phenylthio)phenyl)-1H-imidazol-5-yl)-N-(3,4-dichlorobenzyl)-N,N-dimethylmethanaminium formate (at 25°C, pH not specified in the publication) [Plasmodium falciparum]; 0.00023 mM for 1-(2-(2,6-bis(phenylthio)phenyl)-1H-imidazol-5-yl)-N-(3,4-dichlorobenzyl)-N,N-dimethylmethanaminium formate (at 25°C, pH not specified in the publication) [Trypanosoma brucei rhodesiense]; 0.00023 mM for 1-[1-(1-benzothiophen-2-yl)cyclohexyl]-4-([2-[5-bromo-2-(phenylsulfanyl)phenyl]-1H-imidazol-4-yl]methyl)piperazine (at 25°C, pH not specified in the publication) [Plasmodium falciparum]; 0.00028 mM for N-([2-[2,6-bis(phenylsulfanyl)phenyl]-1H-imidazol-5-yl]methyl)-N-ethylethanamine (at 25°C, pH not specified in the publication) [Plasmodium falciparum]; 0.00032 mM for 1-(2-(2,6-bis(phenylthio)phenyl)-1H-imidazol-5-yl)-N-((2-(2,6-bis(phenylthio)phenyl)-1H-imidazol-5-yl)methyl)-N,N-dimethylmethanaminium formate (at 25°C, pH not specified in the publication) [Trypanosoma brucei rhodesiense]; 0.00039 mM for 1-[1-(1-benzothiophen-2-yl)cyclohexyl]-4-([1-[5-bromo-2-(phenylsulfanyl)phenyl]-1H-1,2,3-triazol-4-yl]methyl)piperazine (at 25°C, pH not specified in the publication) [Plasmodium falciparum]; 0.00082 mM for 2-[5-[(4-methylpiperazin-1-yl)methyl]-1H-imidazol-2-yl]-N-phenyl-3-(phenylsulfanyl)aniline (at 25°C, pH not specified in the publication) [Plasmodium falciparum]; 0.00088 mM for 2-[5-[(dimethylamino)methyl]-1H-imidazol-2-yl]-N-phenyl-3-(phenylsulfanyl)aniline (at 25°C, pH not specified in the publication) [Trypanosoma brucei rhodesiense]; 0.00088 mM for N-([2-[2,6-bis(phenylsulfanyl)phenyl]-1H-imidazol-5-yl]methyl)-N-ethylethanamine (at 25°C, pH not specified in the publication) [Trypanosoma brucei rhodesiense]; 0.0011 mM for 1-(1-(benzo[b]thiophen-2-yl)cyclohexyl)-4-((1-(2,6-bis(phenylthio)phenyl)-1H-1,2,3-triazol-4-yl)methyl)piperazine (at 25°C, pH not specified in the publication) [Leishmania donovani]; 0.0013 mM for 1-(1-(benzo[b]thiophen-2-yl)cyclohexyl)-4-((1-(2,6-bis(phenylthio)phenyl)-1H-1,2,3-triazol-4-yl)methyl)piperazine (at 25°C, pH not specified in the publication) [Plasmodium falciparum]; 0.0016 mM for 1-[1-(1-benzothiophen-2-yl)cyclohexyl]-4-([2-[5-bromo-2-(phenylsulfanyl)phenyl]-1H-imidazol-4-yl]methyl)piperazine (at 25°C, pH not specified in the publication) [Trypanosoma brucei rhodesiense]; 0.00173 mM for 1-[2-[2,6-bis(phenylsulfanyl)phenyl]-1H-imidazol-5-yl]-N,N-dimethylmethanamine (at 25°C, pH not specified in the publication) [Trypanosoma brucei rhodesiense]; 0.00186 mM for 1-(2-(2,6-bis(phenylthio)phenyl)-1H-imidazol-5-yl)-N-(3,4-dichlorobenzyl)-N,N-dimethylmethanaminium formate (at 25°C, pH not specified in the publication) [Leishmania donovani]; 0.00211 mM for 1-(1-(benzo[b]thiophen-2-yl)cyclohexyl)-4-((1-(2,6-bis(phenylthio)phenyl)-1H-1,2,3-triazol-4-yl)methyl)piperazine (at 25°C, pH not specified in the publication) [Trypanosoma brucei rhodesiense]; 0.00233 mM for 1-(1-(benzo[b]thiophen-2-yl)cyclohexyl)-4-((2-(2,6-bis(phenylthio)phenyl)-1H-imidazol-4-yl)methyl)piperazine (at 25°C, pH not specified in the publication) [Trypanosoma cruzi]; 0.0024 mM for 1-(2-(2,6-bis(phenylthio)phenyl)-1H-imidazol-5-yl)-N-(3,4-dichlorobenzyl)-N,N-dimethylmethanaminium formate (at 25°C, pH not specified in the publication) [Trypanosoma cruzi]; 0.00253 mM for 1-(2-(2,6-bis(phenylthio)phenyl)-1H-imidazol-5-yl)-N-((2-(2,6-bis(phenylthio)phenyl)-1H-imidazol-5-yl)methyl)-N,N-dimethylmethanaminium formate (at 25°C, pH not specified in the publication) [Leishmania donovani]; 0.00323 mM for 1-([2-[5-bromo-2-(phenylsulfanyl)phenyl]-1H-imidazol-5-yl]methyl)-4-methylpiperazine (at 25°C, pH not specified in the publication) [Plasmodium falciparum]
IC50: 0.00327 mM for 2-[5-[(4-methylpiperazin-1-yl)methyl]-1H-imidazol-2-yl]-N-phenyl-3-(phenylsulfanyl)aniline (at 25°C, pH not specified in the publication) [Trypanosoma brucei rhodesiense]; 0.00401 mM for 1-[1-(1-benzothiophen-2-yl)cyclohexyl]-4-([2-[5-bromo-2-(phenylsulfanyl)phenyl]-1H-imidazol-4-yl]methyl)piperazine (at 25°C, pH not specified in the publication) [Leishmania donovani]; 0.00424 mM for 1-[1-(1-benzothiophen-2-yl)cyclohexyl]-4-([2-[5-bromo-2-(phenylsulfanyl)phenyl]-1H-imidazol-4-yl]methyl)piperazine (at 25°C, pH not specified in the publication) [Trypanosoma cruzi]; 0.00458 mM for 1-([2-[5-bromo-2-(phenylsulfanyl)phenyl]-1H-imidazol-5-yl]methyl)-4-methylpiperazine (at 25°C, pH not specified in the publication) [Trypanosoma brucei rhodesiense]; 0.00627 mM for 2-[5-[(dimethylamino)methyl]-1H-imidazol-2-yl]-N-phenyl-3-(phenylsulfanyl)aniline (at 25°C, pH not specified in the publication) [Plasmodium falciparum]; 0.00633 mM for 1-(2-(2,6-bis(phenylthio)phenyl)-1H-imidazol-5-yl)-N-((2-(2,6-bis(phenylthio)phenyl)-1H-imidazol-5-yl)methyl)-N,N-dimethylmethanaminium formate (at 25°C, pH not specified in the publication) [Trypanosoma cruzi]; 0.00656 mM for N-([2-[2,6-bis(phenylsulfanyl)phenyl]-1H-imidazol-5-yl]methyl)-N-ethylethanamine (at 25°C, pH not specified in the publication) [Leishmania donovani]; 0.0106 mM for 1-[1-(1-benzothiophen-2-yl)cyclohexyl]-4-([1-[5-bromo-2-(phenylsulfanyl)phenyl]-1H-1,2,3-triazol-4-yl]methyl)piperazine (at 25°C, pH not specified in the publication) [Trypanosoma cruzi]; 0.0116 mM for N-([2-[2,6-bis(phenylsulfanyl)phenyl]-1H-imidazol-5-yl]methyl)-N-ethylethanamine (at 25°C, pH not specified in the publication) [Trypanosoma cruzi]; 0.0122 mM for 1-[2-[2,6-bis(phenylsulfanyl)phenyl]-1H-imidazol-5-yl]-N,N-dimethylmethanamine (at 25°C, pH not specified in the publication) [Trypanosoma cruzi]; 0.0239 mM for 1-[1-(1-benzothiophen-2-yl)cyclohexyl]-4-([1-[5-bromo-2-(phenylsulfanyl)phenyl]-1H-1,2,3-triazol-4-yl]methyl)piperazine (at 25°C, pH not specified in the publication) [Leishmania donovani]; 0.025 mM for 1-[1-(1-benzothiophen-2-yl)cyclohexyl]-4-([1-[5-bromo-2-(phenylsulfanyl)phenyl]-1H-1,2,3-triazol-4-yl]methyl)piperazine (at 25°C, pH not specified in the publication) [Trypanosoma brucei rhodesiense]; 0.0337 mM for 1-[2-[2,6-bis(phenylsulfanyl)phenyl]-1H-imidazol-5-yl]-N,N-dimethylmethanamine (at 25°C, pH not specified in the publication) [Leishmania donovani]; 0.05212 mM for 1-(1-(benzo[b]thiophen-2-yl)cyclohexyl)-4-((1-(2,6-bis(phenylthio)phenyl)-1H-1,2,3-triazol-4-yl)methyl)piperazine (at 25°C, pH not specified in the publication) [Trypanosoma cruzi]; 0.0539 mM for 2-[5-[(4-methylpiperazin-1-yl)methyl]-1H-imidazol-2-yl]-N-phenyl-3-(phenylsulfanyl)aniline (at 25°C, pH not specified in the publication) [Trypanosoma cruzi]; 0.0759 mM for 1-([2-[5-bromo-2-(phenylsulfanyl)phenyl]-1H-imidazol-5-yl]methyl)-4-methylpiperazine (at 25°C, pH not specified in the publication) [Trypanosoma cruzi]; 0.112 mM for 2-[5-[(4-methylpiperazin-1-yl)methyl]-1H-imidazol-2-yl]-N-phenyl-3-(phenylsulfanyl)aniline (at 25°C, pH not specified in the publication) [Leishmania donovani]; 0.115 mM for 1-((2-(2,6-bis(phenylthio)phenyl)-1H-imidazol-5-yl)methyl)-4-methylpiperazine (at 25°C, pH not specified in the publication) [Trypanosoma cruzi]; 0.162 mM for 2-[5-[(dimethylamino)methyl]-1H-imidazol-2-yl]-N-phenyl-3-(phenylsulfanyl)aniline (at 25°C, pH not specified in the publication) [Trypanosoma cruzi]; 0.18 mM for 2-[5-[(dimethylamino)methyl]-1H-imidazol-2-yl]-N-phenyl-3-(phenylsulfanyl)aniline (at 25°C, pH not specified in the publication) [Leishmania donovani]; 0.194 mM for 1-([2-[5-bromo-2-(phenylsulfanyl)phenyl]-1H-imidazol-5-yl]methyl)-4-methylpiperazine (at 25°C, pH not specified in the publication) [Leishmania donovani]

Enzyme: EC 1.8.1.12: trypanothione-disulfide reductase.
Holloway 2009, Names used: trypanothione reductase [Trypanosoma cruzi]
Spinks 2009, Names used: trypanothione reductase; TryR
Walton 2011, Names used: trypanothione reductase; TryR
Eberle 2011, Protein: TPR (P28593) [Trypanosoma cruzi]
Eberle 2011, Names used: trypanothione reductase [Leishmania donovani, Plasmodium falciparum, Trypanosoma brucei rhodesiense, Trypanosoma cruzi]